Organism: Homo sapiens
EC: 3.6.4.12
Specific function: Acts as component of the MCM2-7 complex (MCM complex) which is the putative replicative helicase essential for 'once per cell cycle' DNA replication initiation and elongation in eukaryotic cells. The active ATPase sites in the MCM2-7 ring are formed through the interaction surfaces of two neighboring subunits such that a critical structure of a conserved arginine finger motif is provided in trans relative to the ATP-binding site of the Walker A box of the adjacent subunit. The six ATPase active sites, however, are likely to contribute differentially to the complex helicase activity.

Associated metabolites:
Adenosine triphosphate; Water; ADP; Phosphate

Pathways:
Cell cycle (map04110); DNA replication (map03030)

Gene Ontology:
Biological process: S phase of mitotic cell cycle; DNA unwinding involved in replication; cell cycle checkpoint; M/G1 transition of mitotic cell cycle; DNA replication initiation; DNA strand elongation involved in DNA replication; G1/S transition of mitotic cell cycle
Cellular component: nucleoplasm; MCM complex
Molecular function: DNA helicase activity; ATP binding; single-stranded DNA binding

Protein: DNA replication licensing factor MCM4 (gene MCM4, UniProt P33991, HMDBP11818, locus 8q11.2); also called CDC21 homolog, P1-CDC21